MazEF regulon
Escherichia coli K-12 MG1655, RegulonDB 14.5

Encoded by: mazF, mazE
Also called: MazE-MazF "addiction module"; MazFE; MazEF; MazE-MazF
Active forms: MazEF
Regulator type: transcription factor
Targets: 3 genes (0 activated, 3 repressed, 0 both)
Site symmetry: inverted-repeat
Sequences: binding site in capitals, flanks in lower case

Regulated transcription units and genes:
- mazEFG (promoter mazEp2): mazE, antitoxin of the MazF-MazE toxin-antitoxin system MazE; mazF, endoribonuclease toxin MazF; mazG, nucleoside triphosphate pyrophosphohydrolase
    repressor, site ctacaatgtaGATTGATATATACTGTATCTACATATGatagcggttt at -20.0 from the transcription start; strong evidence (binding of cellular extracts; site mutation; gene expression analysis). PMID 11071896, 8226627
    repressor, site aaatttgctcGTATCTACAATGTAGATTGATATATACtgtatctaca at -34.0 from the transcription start; strong evidence (binding of cellular extracts; site mutation; gene expression analysis). PMID 11071896
- mazEFG (promoter mazEp1): mazE, antitoxin of the MazF-MazE toxin-antitoxin system MazE; mazF, endoribonuclease toxin MazF; mazG, nucleoside triphosphate pyrophosphohydrolase
    repressor, site ctacaatgtaGATTGATATATACTGTATCTACATATGatagcggttt at -7.0 from the transcription start; strong evidence (binding of cellular extracts; site mutation; gene expression analysis). PMID 11071896, 8226627
    repressor, site aaatttgctcGTATCTACAATGTAGATTGATATATACtgtatctaca at -21.0 from the transcription start; strong evidence (binding of cellular extracts; site mutation; gene expression analysis). PMID 11071896
